Organism: Homo sapiens

Regulation collected from pathway and interaction resources:
RASSF1 (Ras association domain-containing protein 1) activates [this gene product] [HINT, HuRI, IntAct, KEGG, Lit-BM-17, REACH, SIGNOR, SPIKE; PMID 14729613, 17598981, 24366813, 32707033, 33961781, 20920251, 32296183, 17379520, 17889669, 18347058, 20086174, 23455922, 24255178, 26186194, 29063833, 21808241, 22195963, 19962312, 21199877]
SAV1 (Protein salvador homolog 1) activates [this gene product] [HINT, HPRD, HuRI, IntAct, Lit-BM-17, REACH, SIGNOR, SPIKE; PMID 15688006, 16930133, 20562859, 20920251, 24255178, 24366813, 29063833, 32707033, 33961781, 21988832, 32296183, 17379520, 23455922, 26186194, 21084559, 17145710]
[this gene product] ([this gene product]) activates [this gene product] [DIP, HINT, HPRD, IntAct, Kinexus, PhosphoSite, SIGNOR, iPTMnet; PMID 23972470, 15618521, 18082144, 20562859, 25004971, 27535619, 12554736, 17046825, 20231902, 22389451]
PLK1 (Serine/threonine-protein kinase PLK1) inhibits [this gene product] [BioGRID, HINT, PhosphoSite, REACH, SIGNOR, Sparser, iPTMnet; PMID 27566175, 20562859, 24255178, 21723128, 30611117, 33280275, 37739411]
RASSF4 (Ras association domain-containing protein 4) inhibits [this gene product] [HINT, HuRI, IntAct, KEGG; PMID 20920251, 24255178, 24366813, 25416956, 32296183]
LATS1 (Serine/threonine-protein kinase LATS1) acts on [this gene product] [BioGRID, HINT, PhosphoPoint; PMID 19962312, 22195963, 15688006, 17379520]
RASSF6 (Ras association domain-containing protein 6) inhibits [this gene product] [HINT, IntAct, KEGG, SIGNOR; PMID 20920251, 24366813, 33961781, 22830020]
AKT1 (RAC-alpha serine/threonine-protein kinase) inhibits [this gene product] [HINT, HPRD, PhosphoSite, SIGNOR, dbPTM, iPTMnet, phosphoELM; PMID 20086174, 20231902, 19369195]
ABL1 (Tyrosine-protein kinase ABL1) activates [this gene product] [PhosphoSite, REACH, RLIMS-P, SIGNOR, Sparser, iPTMnet; PMID 22590567, 27618557]
PPP2CA (Serine/threonine-protein phosphatase 2A catalytic subunit alpha isoform) inhibits [this gene product] [DEPOD, KEGG, SIGNOR; PMID 21199877, 23431053]
RAF1 (RAF proto-oncogene serine/threonine-protein kinase) inhibits [this gene product] [DIP, HINT, HPRD, IntAct, SIGNOR, SPIKE; PMID 24929361, 15618521]
TAOK1 (Serine/threonine-protein kinase TAO1) activates [this gene product] [REACH, SIGNOR, iPTMnet; PMID 29673168, 23431053]
AKT2 (RAC-beta serine/threonine-protein kinase) inhibits [this gene product] [SIGNOR, iPTMnet; PMID 20231902]
AKT3 (RAC-gamma serine/threonine-protein kinase) inhibits [this gene product] [SIGNOR, iPTMnet; PMID 20231902]
CASP3 (Caspase-3) activates [this gene product] [ELM, HPRD, HPRD-phos, KEGG, Wang; PMID 11278283]
CDK1 (Cyclin-dependent kinase 1) acts on [this gene product] [PhosphoSite, REACH, RLIMS-P, Sparser, iPTMnet; PMID 27566175]
GRK2 (G protein-coupled receptor kinase 2) activates [this gene product] [REACH, RLIMS-P, SIGNOR, Sparser; PMID 23904266]
LATS2 (Serine/threonine-protein kinase LATS2) acts on [this gene product] [HPRD, PhosphoPoint; PMID 15688006]
NF2 (Merlin) activates [this gene product] [SIGNOR; PMID 27402866]
PPP1CA (Serine/threonine-protein phosphatase PP1-alpha catalytic subunit) acts on [this gene product] [DEPOD; PMID 21199877]
PPP1CB (Serine/threonine-protein phosphatase PP1-beta catalytic subunit) acts on [this gene product] [DEPOD; PMID 21199877]
PPP1CC (Serine/threonine-protein phosphatase PP1-gamma catalytic subunit) acts on [this gene product] [DEPOD; PMID 21199877]
PPP2CB (Serine/threonine-protein phosphatase 2A catalytic subunit beta isoform) acts on [this gene product] [DEPOD; PMID 21199877]
PRKACA (cAMP-dependent protein kinase catalytic subunit alpha) acts on [this gene product] [Kinexus; PMID 10644707]
TAOK2 (Serine/threonine-protein kinase TAO2) activates [this gene product] [SIGNOR; PMID 23431053]
TAOK3 (Serine/threonine-protein kinase TAO3) activates [this gene product] [SIGNOR; PMID 23431053]
FOXP3 (Forkhead box protein P3) regulates transcription of [this gene product] [HTRIdb; PMID 20554955]
hsa-miR-133b targets the mRNA of [this gene product] [miRTarBase; PMID 22179829]
Small molecules without a cited paper, each acts on [this gene product]: 25141092 [CancerDrugsDB]
Phosphorylation at Ser15 by PLK1 [PhosphoSite, REACH, SIGNOR, Sparser; PMID 30611117, 33280275, 37739411]
Phosphorylation at Ser18 by PLK1 [PhosphoSite, REACH, Sparser; PMID 33280275]; GRK2 [REACH, SIGNOR, Sparser; PMID 23904266]
Phosphorylation at Tyr81 by ABL1 [PhosphoSite, REACH, RLIMS-P, SIGNOR, Sparser; PMID 22590567, 27618557]
Phosphorylation at Tyr109 by ABL1 [PhosphoSite]
Phosphorylation at Thr117 by AKT1 [PhosphoSite, SIGNOR, dbPTM; PMID 20086174, 20231902]; AKT3 [SIGNOR; PMID 20231902]; AKT2 [SIGNOR; PMID 20231902]
Phosphorylation at Thr145 by AKT1 [PhosphoSite]
Dephosphorylation at Thr180 by PPP2CA [DEPOD, SIGNOR; PMID 21199877, 23431053]; PPP1CA [DEPOD; PMID 21199877]; PPP1CB [DEPOD; PMID 21199877]; PPP1CC [DEPOD; PMID 21199877]; PPP2CB [DEPOD; PMID 21199877]
Phosphorylation at Thr180 by [this gene product] [HPRD, KEA, PhosphoSite, REACH, RLIMS-P, SIGNOR; PMID 12554736, 20231902, 22590567, 25607644, 29063833]; PPP2CA [SIGNOR; PMID 23431053]
Phosphorylation at Thr208 by [this gene product] [HPRD, PhosphoSite, phosphoELM]
Phosphorylation at Ser316 by PLK1 [PhosphoSite, REACH, Sparser; PMID 33280275]; GRK2 [REACH, RLIMS-P, SIGNOR, Sparser; PMID 23904266]
Cleavage at Asp322 by CASP3 [HPRD; PMID 11278283]
Phosphorylation at Thr378 by [this gene product] [PhosphoSite, REACH; PMID 29063833]
Phosphorylation at Thr384 by AKT1 [PhosphoSite, SIGNOR, dbPTM; PMID 20086174, 19369195]
Phosphorylation at Ser385 by CDK1 [PhosphoSite, REACH, RLIMS-P, Sparser; PMID 27566175]
Phosphorylation at Thr412 by AKT1 [HPRD, PhosphoSite, phosphoELM]
Binding partners, no direction known: RASSF2 [HINT, HuRI, IntAct; PMID 20920251, 24255178, 24366813, 32707033, 33961781, 25416956, 32296183]; RASSF3 [HINT, IntAct; PMID 20920251, 24366813, 32707033]; RASSF5 [DIP, HINT, IntAct, Lit-BM-17, SPIKE; PMID 23972470, 20562859, 20920251, 24255178, 24366813, 32707033, 21988832, 16892067, 23455922, 17145710]; SLMAP [HINT, IntAct; PMID 24255178, 29063833, 32707033, 25416956]; STK4 [HINT, IntAct; PMID 20562859, 20920251, 24255178, 24366813, 32707033, 35271311]; TRAF1 [HuRI, IntAct; PMID 25416956, 32296183]

Intercellular roles and location: intracellular, receptor

Target: STK3
Identifier: Q13188
Protein name: Serine/threonine-protein kinase 3